Candidate Homo sapiens genes, from OCR of the figure and alias matching: CGAS, IRF3, TRAF2, TAB3, MST1, DNAJB1, MOAP1, KEAP1, STAT3, NONO

Caption: Role of LLPS in oncogenic signaling in HCC. cGAS-dsDNA condensates promote cGAMP production and innate immune signaling. Laforin-Mst1/2 condensates disrupt WW45-Mst1/2 complex and activate Yap to promote HCC development. Fetal TAK1 interacts with TAB3, forming liquid-like condensates and maintaining MAPK signaling activation to promote tumor proliferation. PrPc generates LLPS and recruits TRAF2, TAB3 and TAK1 to form a dynamic condensate that activates the NF-κB signaling pathway to accelerate tumor progression. DnaJB1-PKAcat inhibits RIα’s LLPS, disrupting the cAMP compartment and dysregulating the cAMP/PKA signaling pathway. High levels of p62 bodies activate Nrf2 signaling and accelerate cancer development. The formation of paraspeckles activates STAT3 and promotes HCC progression
Paper: Targeting phase separation: a promising treatment option for hepatocellular carcinoma. Ziling Zhou, et al. Cell Commun Signal. 2025;23(NA). PMC12400693, F2
Pathway figure: LLPS in oncogenic signaling in HCC
